Azaguanine
Homo sapiens, Comparative Toxicogenomics Database, MeSH D001375

Azaguanine results in decreased expression of protein:
- MAPT (PMID 16930453)

Effects on cell and tissue processes:
- Azaguanine results in increased cell death, in Lung, Cell Line, Tumor (PMID 24518598)
